AgaR2 regulon
Streptococcus equi subsp. zooepidemicus MGCS10565, RegPrecise 3

Biological process: N-acetylgalactosamine utilization
Effector: N-acetylgalactosamine
Regulator family: GntR/Others
Regulator locus tag: Sez_0737
Regulog: AgaR2 - Streptococcaceae
Regulator type: Transcription factor
Regulation mode: repressor
Size: 3 genes in 1 operons
Method: comparative genomics reconstruction; positions are relative to the first gene's start codon

Regulated operons:
Operon agaR2-agaS-agaY
  Site: AAGTGGTTATAACAAGTT at -30 (score 6)
  agaR2 (Sez_0737): N-acetylgalactosamine utilization transcriptional regulator AgaR2, GntR family
  agaS (Sez_0738): Predicted galactosamine-6-phosphate isomerase (EC 5.3.1.-)
  agaY (Sez_0739): Tagatose 1,6-diphosphate aldolase (EC 4.1.2.40)
